Candidate Homo sapiens genes, from OCR of the figure and alias matching: MAX, MYC, EGFR, BRD4, CDK12, CDK9, AURKA, AURKB, PLK1, HK2, ALDOA, SLC1A4, PDK1, SAE1, PES1, SLC25A6, SLC3A2, PFAS, CAD, ATR, ATF4, MCL1

Caption: MYC-dependent control of gene expression and synthetic lethality partners of MYC. In response to mitogenic stimuli, the RAS-RAF-MEK-ERK pathway triggers MYC-dependent gene expression of enzymes involved in the control of glycolysis, glutaminolysis, nucleotide metabolism, unfolded protein response, general protein synthesis, and ribosomal protein synthesis, many of which were identified as synthetic lethality partners of MYC (indicated as pink shadows). For example, CDK9 and CDK12, which control the mRNA elongation by RNA polymerase II via phosphorylation of the CTD domain of the enzyme, were identified as MYC-SL partners. Regulators of MYC stability that prevent the proteasomal degradation of the protein, and four DDR components, namely ATR, CHK1, CDK1, and DNA-PKcs, also constitute a pool of MYC-SL partners. Based on [,,]. Created with BioRender.com (accessed on 1 February 2022).
Paper: Cyclin-Dependent Kinase Synthetic Lethality Partners in DNA Damage Response. Mateusz Kciuk, et al. Int J Mol Sci. 2022 Apr;23(7):3555. PMC8998982, F2
Pathway figure: Cyclin-Dependent Kinase Synthetic Lethality Partners in DNA Damage Response
